dalpatein and dalnigrein biosynthesis

Organisms with evidence: Dalbergia nigrescens
Source: PlantCyc 17.0

Reactions in order:
1. unknown isoflavone => dalnigrein 7-O-β-D-apiofuranosyl-(1-6)-β-D-glucopyranoside (RXN-9166)
   no enzyme is linked to this step in the database
2. dalnigrein 7-O-β-D-apiofuranosyl-(1-6)-β-D-glucopyranoside + H2O => dalnigrein + β-D-apiofuranosyl-(1->6)-D-glucose (EC 3.2.1.161; 3.2.1.161-RXN)
   enzyme: 7-O-β-D-apiofuranosyl-(1-6)-β-D-glucopyranosidase [Dalbergia nigrescens], encoded by Dnbglu2; evidence: PMID 17998137. Note: A cDNA clone has been isolated from Dalbergia nigrescens immature seeds. The cDNA was recombinantly expressed in Pichia pastoris, the cDNA encodes a glycosylated β-glucosidase with 81% identity to dalcochinase. This enzyme was purified and characterized and the molecular weight of the protein was determined at 61.8 kDa. The protein was shown to catalyze the hydrolysis of the natural isoflavonoid-7-O-β-D-apiosyl-1,6-β-D-glucosides, dalpatein and dalnigrein.
3. unknown isoflavone => dalpatein 7-O-β-D-apiofuranosyl-(1->6)-β-D-glucopyranoside (RXN-9164)
   no enzyme is linked to this step in the database
4. dalpatein 7-O-β-D-apiofuranosyl-(1->6)-β-D-glucopyranoside + H2O => dalpatein + β-D-apiofuranosyl-(1->6)-D-glucose (EC 3.2.1.161; RXN-9163)
   enzyme: 7- O -β-D-apiofuransyl-(1-6)-β-D-glucopyranosidase [Dalbergia nigrescens], encoded by Dnbglu2; evidence: PMID 17998137. Note: A cDNA clone has been isolated from Dalbergia nigrescens immature seeds. The cDNA was recombinantly expressed in Pichia pastoris, the cDNA encodes a glycosylated β-glucosidase with 81% identity to dalcochinase. This enzyme was purified and characterized and the molecular weight of the protein was determined at 61.8 kDa. The protein was shown to catalyze the hydrolysis of the natural isoflavonoid-7-O-β-D-apiosyl-1,6-β-D-glucosides, dalpatein and dalnigrein.

Genes (1): Dnbglu2

Identifier: PWY-5825
Pathway class: Isoflavonoid Biosynthesis
Linked pathways: unknown isoflavone -> flavonoid biosynthesis
Expected taxonomic range: Fabaceae
References: PMID 17998137, 16814564, 16098548

Summary:
The isoflavonoid glycosides in legumes have conservative patterns of glycosylations, the monosaccharides are usually β-glucopyranosides, the fewer dissacharides are of the β-glucopyranosides type. The uncommon sugar β-apiofuranose is found invariably linked to C-4 of the aglycone. The biosynthesis of legume isoflavonoid glycosides is poorly understood. A few isoflavonoid-specific glucotransferases have been cloned providing some insight into the mechanism of isoflavonoid production in legumes. Most of the plant glucosidases belong to the glucosyl hydrolase family (GH1). The 3 dimensional structure of these enzymes reveal a common α-/β- barrel [PMID 16814564]. In Dalbergia nigrescens, an isoflavonoid β-glucosidase been isolated and cloned [PMID 17998137]. This enzyme hydrolyzes the natural substrates dalpatein and dalnigrein [PMID 16098548].
